Site of action of various antiplatelet drugs
Newer antithrombotic drugs. Pranav Sikka, et al. Indian J Crit Care Med. 2010 Oct-Dec;14(4):188-195. PMC3085220, Figure 1

Site of action of various antiplatelet drugs. Platelet activation inhibitors include (i) TXA2 pathway inhibitors which block either synthesis or receptors of TXA2, (ii) ADP receptor (P2Y12) inhibitors and (iii) thrombin receptor (PAR-1) inhibitors. Adhesion antagonists block interaction of collagen and vWF with GpVI and α2β1 receptors on platelets. GpIIb/IIIa Inhibitors block binding of fibrinogen to their receptors on platelets. ADP, adenosine diphosphate; PAR-1, protease activated receptor 1; TP, thromboxane receptor; TXA2, thromboxane A2; vWF, von Willebrand factor

Possible Homo sapiens genes, matched automatically to the figure's text: FGA, WDTC1, FGG, FGB, VWF, GP6
